Mp1-p14 scaffolding complex
Mammalia, CORUM

The authors describe that an intact and correctly localized MP1-p14 complex is required for MAPK signaling.

Functions: MAPK cascade; endosome
Purification: x-ray crystallography
Reference: PMID 15016825

Subunits (2):
- LAMTOR3: Ragulator complex protein LAMTOR3
- Lamtor2: Ragulator complex protein LAMTOR2
